a (22S)-22-hydroxy C28-steroid (cpd39701) in ModelSEED biochemistry

formula C28H50O, charge 0; SMILES CC(C)C(C)C[C@H](O)C(C)C1CCC2C3CCC4CCCCC4(C)C3CCC21C; InChIKey XCYIMZFGSRPMQH-YVXPVVMSSA-N

Synonyms: a (22S)-22-hydroxy-C28-steroid

MetaCyc C28-22S-hydroxysteroid; ChEBI 188922

Formed in:
- O2 + a C28-steroid + reduced [NADPH--hemoprotein reductase] <=> H2O + H+ + a (22S)-22-hydroxy C28-steroid + oxidized [NADPH--hemoprotein reductase] (rxn56846)
- O2 + Reduced flavin + a C28-steroid <=> H2O + H+ + Flavin + a (22S)-22-hydroxy C28-steroid (rxn58685)